Organism: Homo sapiens

Complexes listed under this subunit:
- [this subunit] x4 [PDB; PDB:8tke, PDB:6uqk, PDB:8tkg, PDB:8tla, PDB:8tki, PDB:7t3t, PDB:6dr0, PDB:7t3u]

Subunit: ITPR3